Events in order:
1. Molecular initiating event: Activation, Nicotinic acetylcholine receptor [molecular level]
2. Key event: Increase, Mitochondrial dysfunction [cellular level]
3. Key event: Altered, Ca2+-calmodulin activated signal transduction [cellular level]
4. Key event: Impairment, Learning and memory [individual level]
5. Key event: Abnormal, Foraging activity and behavior [individual level]
6. Key event: Abnormal, Role change within caste [population level]
7. Key event: Weakened, Colony [population level]
8. Adverse outcome: Death/Failure, Colony [population level]

Causal links:
- Activation, Nicotinic acetylcholine receptor leads to Increase, Mitochondrial dysfunction (adjacent)
- Increase, Mitochondrial dysfunction leads to Altered, Ca2+-calmodulin activated signal transduction (adjacent)
- Altered, Ca2+-calmodulin activated signal transduction leads to Impairment, Learning and memory (adjacent)
- Impairment, Learning and memory leads to Abnormal, Foraging activity and behavior (adjacent)
- Abnormal, Foraging activity and behavior leads to Abnormal, Role change within caste (adjacent)
- Abnormal, Role change within caste leads to Weakened, Colony (adjacent)
- Weakened, Colony leads to Death/Failure, Colony (adjacent)
- Activation, Nicotinic acetylcholine receptor leads to Impairment, Learning and memory (non-adjacent)

Taxa (evidence): Honey bee

Name: Nicotinic acetylcholine receptor activation contributes to abnormal foraging and leads to colony loss/failure
Adverse outcome pathway 87, AOP-Wiki. Short name: nAChR activation - colony loss 5

Evidence for chemical initiation (Activation, Nicotinic acetylcholine receptor):
Text from LaLone et al. (2017) Weight of evidence evaluation of a network of adverse outcome pathways linking activaiton of the nicotinic acetylcholine receptor in honey bees to colony death. Science of the Total Environment 584-585, 751-775:
"The nicotinoids and neonicotinoids are both agonists of the nAChR
(Tomizawa and Casida, 2003); however, neonicotinoids are the primary
chemicals considered in the AOPs relevant to bees.
The potency of a nAChR agonist is dependent on the receptor subunit
composition, structurally important amino acid residues at the
binding site, and the ionization status of the chemical at physiological
pH (Tomizawa and Casida, 2003; Dani and Bertrand, 2007). For example,
nicotine is a classical vertebrate nAChR agonist; however, it has relatively
low affinity (and insecticidal activity) for the invertebrate
nAChR. Due to ionization, nicotine is poor at passing though the ion-impermeable
barrier surrounding the insect central nervous system(CNS;
Tomizawa and Casida, 2003). Conversely, non-ionizable neonicotinoids
readily translocate into the insect CNS and have high affinity for the
nAChR (e.g., Drosophila nAChR IC50 4.6 nM imidacloprid), with limited
or no binding activity to vertebrate nAChR (Tomizawa and Casida,
2003). Various studies have demonstrated that similarities and differences
in key amino acid residues in the ligand binding domain across
species can lead to structural and binding site differences that dictate
chemical interaction with the receptor (Dani and Bertrand, 2007;
Matsuda et al., 2009; Tomizawa and Casida, 2009; Jones and Sattelle,
2010; LaLone et al., 2016). Due to the intended insecticidal action of
neonicotinoids, a growing number of studies have been conducted to
evaluate potential adverse effects in non-target species such as honey
bees exposed to neonicotinoids, particularly imidacloprid, clothianidin,
and thiamethoxam. Some of the results of these studies are included
in subsequent AOP descriptions."